poly-alpha-2,8 sialosyl sialyltransferase
KEGG ortholog K12246
Symbol: neuS, siaD
EC: 2.4.-.-
